Relations between molecules in a Homo sapiens pathway from PathBank.
These relations were computed from reaction records, so a cited paper may support only one of the underlying steps.

- SLC10A2 controls transport of the chemical cholic acid.

Genes (1): SLC10A2
Small molecules (1): cholic acid

Pathway: Bile Acid Direct Signalling Pathway (1)